Organism: Acinetobacter baumannii (strain SDF)

Member: Phosphomethylpyrimidine synthase, gene thiC (ABSDF3281), UniProt B0VMD7, EC 4.1.99.17
  5-amino-1-(5-phospho-beta-D-ribosyl)imidazole + S-adenosyl-L-methionine = 4-amino-2-methyl-5-(phosphooxymethyl)pyrimidine + CO + 5'-deoxyadenosine + formate + L-methionine + 3 H(+) [RHEA:24840]
  Cofactors: [4Fe-4S] cluster
  Function: Catalyzes the synthesis of the hydroxymethylpyrimidine phosphate (HMP-P) moiety of thiamine from aminoimidazole ribotide (AIR) in a radical S-adenosyl-L-methionine (SAM)-dependent reaction.
  Evidence for the pathway: by sequence model
Member: Thiazole synthase, gene thiG (ABSDF1261), UniProt B0VKA4, EC 2.8.1.10
  [ThiS sulfur-carrier protein]-C-terminal-Gly-aminoethanethioate + 2-iminoacetate + 1-deoxy-D-xylulose 5-phosphate = [ThiS sulfur-carrier protein]-C-terminal Gly-Gly + 2-[(2R,5Z)-2-carboxy-4-methylthiazol-5(2H)-ylidene]ethyl phosphate + 2 H2O + H(+) [RHEA:26297]
  Location: Cytoplasm
  Evidence for the pathway: by sequence model

Sub-pathway: 4-methyl-5-(2-phosphoethyl)-thiazole from 5-(2-hydroxyethyl)-4-methylthiazole
Step 1 of 1: Hydroxyethylthiazole kinase, gene thiM (ABSDF1644), UniProt B0VM84, EC 2.7.1.50
  5-(2-hydroxyethyl)-4-methylthiazole + ATP = 4-methyl-5-(2-phosphooxyethyl)-thiazole + ADP + H(+) [RHEA:24212]
  Cofactors: Mg(2+)
  Evidence for the pathway: by sequence model

Pathway: thiamine diphosphate biosynthesis (cofactor biosynthesis) in Acinetobacter baumannii (strain SDF).
